MNXR195005: reaction in the MetaNetX namespace

Reaction: GTP (MNXM1103553) + H2O (WATER) = D-Ribose 5-triphosphate (MNXM1137144) + guanine (MNXM733114)
Not balanced or not checked.
EC numbers: 3.2.2

The same reaction in each source database:
- SABIO-RK 15584: H2O + GTP = Guanine + D-Ribose 5-triphosphate
